AGT: innate immunity interactions
Curated in InnateDB. Organism: Homo sapiens.

ACE cleaves AGT (protein cleavage; ACE as enzyme, AGT as enzyme target). cleavage assay, epithelial cell, ovary cell line, PMID 1848554
CMA1 hydrolyzes AGT (protein cleavage; CMA1 as enzyme, AGT as enzyme). protease assay, PMID 10899625